(2E,15Z)-tetracosadienoyl-CoA (cpd40714) in ModelSEED biochemistry

formula C45H74N7O17P3S, charge -4; SMILES CCCCCCCC/C=C\CCCCCCCCCCC/C=C/C(=O)SCCNC(=O)CCNC(=O)[C@H](O)C(C)(C)COP(=O)([O-])OP(=O)([O-])OC[C@H]1O[C@@H](n2cnc3c(N)ncnc32)[C@H](O)[C@@H]1OP(=O)([O-])[O-]; InChIKey VXYLAQGCUVCPNJ-KXWYWQGCSA-J

Synonyms: (2E,15Z)-tetracos-2,15-dienoyl-CoA; (2E,15Z)-tetracosadienoyl-coenzyme A(4-); 2trans,15cis-tetracosadienoyl-CoA(4-); 3'-phosphonatoadenosine 5'-{3-[(3R)-3-hydroxy-4-({3-[(2-{[(2E,15Z)-tetracosa-2,15-dienoyl]sulfanyl}ethyl)amino]-3-oxopropyl}amino)-2,2-dimethyl-4-oxobutyl] diphosphate}

MetaCyc CPD-22041; ChEBI 76393

Formed in:
- (3R)-hydroxy-(15Z)-tetracosenoyl-CoA <=> H2O + (2E,15Z)-tetracosadienoyl-CoA (rxn50958)
Consumed in:
- NADPH + H+ + (2E,15Z)-tetracosadienoyl-CoA => NADP + Nervonoyl-CoA (rxn50959)